protein N-acetylglucosaminyltransferase
EC 2.4.1.94
Class: Transferases > Glycosyltransferases > Hexosyltransferases
Systematic name: UDP-N-acetyl-D-glucosamine:[protein]-L-asparagine beta-N-acetyl-D-glucosaminyl-transferase
Also called: uridine diphosphoacetylglucosamine-protein acetylglucosaminyltransferase; uridine diphospho-N-acetylglucosamine:polypeptide beta-N-acetylglucosaminyltransferase; N-acetylglucosaminyltransferase I

Reaction:
UDP-N-acetyl-D-glucosamine + [protein]-L-asparagine = UDP + [protein]-N4-(N-acetyl-D-glucosaminyl)-L-asparagine

Reactions in KEGG:
UDP-N-acetyl-alpha-D-glucosamine + Protein asparagine <=> UDP + 4-N-(N-Acetyl-D-glucosaminyl)-protein (R00417)

Substrates:
UDP-N-acetyl-D-glucosamine; [protein]-L-asparagine

Products:
UDP; [protein]-N4-(N-acetyl-D-glucosaminyl)-L-asparagine

Comment:
The acceptor is the asparagine residue in a sequence of the form Asn-Xaa-Thr or Asn-Xaa-Ser.

History:
EC 2.4.1.94 created 1978, modified 2010

References:
Khalkhall Z and Marshall RD. Glycosylation of ribonuclease A catalysed by rabbit liver extracts. Biochem J 146:299-307 (1975) PMID:1156375
Khalkhali Z and Marshall RD. UDP-N-acetyl-D-glucosamine-asparagine sequon N-acetyl-beta-D-glucosaminyl-transferase-activity in human serum. Carbohydr Res 49:455-73 (1976) PMID:986874
Khalkhali Z et al. Glycosylation in vitro of an asparagine sequon catalysed by preparations of yeast cell membranes. Biochem J 160:37-41 (1976) PMID:795426
